Organism: Escherichia coli K-12
Assembly: Heteropentamer

Components:
cysW (Sulfate transport system permease protein CysW, UniProt P0AEB0), 1 copy
cysA (Sulfate/thiosulfate import ATP-binding protein CysA, UniProt P16676), 2 copies
cysP (Thiosulfate-binding protein, UniProt P16700), 1 copy
cysU (Sulfate transport system permease protein CysT, UniProt P16701), 1 copy

Ligands: Thiosulfate (CHEBI:16094); Sulfate (CHEBI:26820)
EC: 7.3.2.3
Rhea reactions: RHEA:10192, RHEA:29871
Evidence: biological system reconstruction evidence based on inference from background scientific knowledge used in manual assertion (ECO:0005547)
References: PMID 18634750, PMID 7608089

Complex: Sulfate/thiosulfate ABC transporter complex, cypP variant
Complex Portal accession: CPX-4385
Also called: CysPTWAM complex

High affinity sulfate and thiosulfate transporter. Member of the ATP-binding cassette (ABC) superfamily of transporters, prokaryote-type (PK-type) subfamily.

Properties: ATP-binding cassette (ABC) transporters are integral membrane proteins that actively transport molecules across the lipid membrane against a concentration gradient, using the energy derived from the hydrolysis of ATP. ABC transporters are composed of two transmembrane domains (TMDs) which are the integral membrane proteins and two nucleotide binding domain (NBDs) proteins associated with the TMDs on one side of the membrane. The TMDs form the transport channel and consist of several membrane-spanning alpha-helices. The NBDs bind and hydrolyse ATP. ATP binding induces conformational changes in the NBDs, forcing them into closer contact and forming the characteristic nucleotide sandwich dimer. This then causes a conformational change in the TMDs which results in the opening of the transport channel. The PK-type ABC transporters are importers that require additional periplasmic binding proteins to recruit substrates from the extracellular space and deliver them to the core transporter. Typically each component in PK-type ABC transporters is a separate protein, arising from an individual gene in an operon coding for the complete transporter.

Gene Ontology: sulfate transmembrane transport (GO:1902358); ATPase-coupled sulfate transmembrane transporter activity (GO:0015419); ATPase activity (GO:0016887); ATPase-coupled thiosulfate transmembrane transporter activity (GO:0102025); sulfate binding (GO:0043199); thiosulfate transport (GO:0015709); ATP binding (GO:0005524); ATP-binding cassette (ABC) transporter complex, transmembrane substrate-binding subunit-containing (GO:0035796); thiosulfate binding (GO:0036173); membrane (GO:0016020)